UDP-N-acetyl-alpha-D-muramoyl-L-alanyl-L-glutamate
KEGG compound C22053
Also called: UDP-MurNAc-L-Ala-L-Glu

Properties:
* Formula: C28H43N5O23P2
* Exact mass: 879.1824
* Mol weight: 879.61

Reactions:
* ATP + UDP-N-acetyl-alpha-D-muramoyl-L-alanyl-L-glutamate + H2O <=> AMP + Diphosphate + UDP-N-acetylmuramoyl-L-alanyl-D-glutamate (R12271, EC 5.1.1.23)
* ATP + UDP-N-acetylmuramoyl-L-alanine + L-Glutamate <=> ADP + Orthophosphate + UDP-N-acetyl-alpha-D-muramoyl-L-alanyl-L-glutamate (R12272, EC 6.3.2.53)

Pathways:
* Peptidoglycan biosynthesis (map00550)
* Metabolic pathways (map01100)

Cross-references:
* PubChem: 384585113
